RHEA:11252: aspartyltransferase

Enzyme classification: EC 2.3.2.7, aspartyltransferase
Equation: hydroxylamine + L-asparagine + H(+) = beta-L-aspartylhydroxamate + NH4(+)
Left side:
- hydroxylamine: CHEBI:15429; formula H3NO, charge 0; SMILES NO
- L-asparagine [L-asparagine zwitterion]: CHEBI:58048; formula C4H8N2O3, charge 0; SMILES NC(=O)C[C@H]([NH3+])C(=O)[O-]
- H(+) [hydron]: CHEBI:15378; formula H, charge 1; SMILES [H+]
Right side:
- beta-L-aspartylhydroxamate [β-L-aspartylhydroxamic acid zwitterion]: CHEBI:58902; formula C4H8N2O4, charge 0; SMILES [NH3+][C@@H](CC(=O)NO)C(=O)[O-]
- NH4(+) [ammonium]: CHEBI:28938; formula H4N, charge 1; SMILES [NH4+]
Reaction SMILES (left to right): NO.NC(=O)C[C@H]([NH3+])C(=O)[O-].[H+]>>[NH3+][C@@H](CC(=O)NO)C(=O)[O-].[H][N+]([H])([H])[H]
Status: approved, chemically balanced.
Cross-references: MetaCyc ASPARTYLTRANSFERASE-RXN; KEGG R01485
Comment: Published in: Jayaram, H.N., Ramakrishnan, T. and Vaidyanathan, C.S. Aspartotransferase from Mycobacterium tuberculosis H37Ra. Indian J. Biochem. 6 (1969) 106–110.
